Equation: a 1,2-diacyl-sn-glycero-3-phosphoethanolamine + H2O = phosphoethanolamine + a 1,2-diacyl-sn-glycerol + H(+)
Participants:
- a 1,2-diacyl-sn-glycero-3-phosphoethanolamine [1,2-diacyl-sn-glycero-3-phosphoethanolamine zwitterion]: CHEBI:64612; formula C7H12NO8PR2, charge 0; SMILES [1*]C(=O)OC[C@H](COP(=O)([O-])OCC[NH3+])OC([2*])=O
- H2O [water]: CHEBI:15377; formula H2O, charge 0; SMILES O
- phosphoethanolamine [O-phosphonatoethanaminium(1−)]: CHEBI:58190; formula C2H7NO4P, charge -1; SMILES [NH3+]CCOP(=O)([O-])[O-]
- a 1,2-diacyl-sn-glycerol [1,2-diacyl-sn-glycerol]: CHEBI:17815; formula C5H6O5R2, charge 0; SMILES [1*]C(=O)OC[C@H](CO)OC([2*])=O
- H(+) [hydron]: CHEBI:15378; formula H, charge 1; SMILES [H+]
Reaction SMILES (left to right): [1*]C(=O)OC[C@H](COP(=O)([O-])OCC[NH3+])OC([2*])=O.[H]O[H]>>[NH3+]CCOP(=O)([O-])[O-].[1*]C(=O)OC[C@H](CO)OC([2*])=O.[H+]
Status: approved, chemically balanced.
General form of 3 reaction(s):
- 1,2-di-(9Z-octadecenoyl)-sn-glycero-3-phosphoethanolamine + H2O = phosphoethanolamine + 1,2-di-(9Z-octadecenoyl)-sn-glycerol + H(+) (RHEA:78955)
- 1,2-dihexadecanoyl-sn-glycero-3-phosphoethanolamine + H2O = 1,2-dihexadecanoyl-sn-glycerol + phosphoethanolamine + H(+) (RHEA:78959)
- 1-hexadecanoyl-2-(9Z-octadecenoyl)-sn-glycero-3-phosphoethanolamine + H2O = 1-hexadecanoyl-2-(9Z-octadecenoyl)-sn-glycerol + phosphoethanolamine + H(+) (RHEA:86395)

Enzymes curated in Swiss-Prot (16 proteins, 8 organisms):
- Homo sapiens (Human): SGMS1 (Q86VZ5; physiological direction left-to-right; experimental; PMID:37715942); SGMS2 (Q8NHU3; physiological direction left-to-right; experimental; PMID:39510177); PHOSPHO1 (Q8TCT1; physiological direction left-to-right; experimental; PMID:39992810); SAMD8 (Q96LT4; physiological direction left-to-right; experimental; PMID:33621517, PMID:34332077, PMID:38388831)
- Listeria monocytogenes serovar 1/2a (strain ATCC BAA-679 / EGD-e): plcB (P33378; physiological direction left-to-right; experimental; PMID:1904842, PMID:8331063)
- Mus musculus (Mouse): Phospho1 (Q8R2H9; physiological direction left-to-right; by similarity); Sgms1 (Q8VCQ6; physiological direction left-to-right; by similarity); Sgms2 (Q9D4B1; physiological direction left-to-right; by similarity); Samd8 (Q9DA37; physiological direction left-to-right; experimental; PMID:40998032)
- Danio rerio (Zebrafish) (Brachydanio rerio): phospho1 (Q6DBV4; physiological direction left-to-right; by similarity)
- Gallus gallus (Chicken): PHOSPHO1 (O73884; physiological direction left-to-right; by similarity); SGMS1 (Q7T3T4; physiological direction left-to-right; by similarity)
- Macaca fascicularis (Crab-eating macaque) (Cynomolgus monkey): SGMS2 (Q4R763; physiological direction left-to-right; by similarity)
- Rattus norvegicus (Rat): Sgms2 (Q4JM44; physiological direction left-to-right; by similarity); Sgms1 (Q7TSX5; physiological direction left-to-right; by similarity)
- Sus scrofa (Pig): SGMS1 (A0AAS4; physiological direction left-to-right; by similarity)

Literature: PMID:2029907, PMID:33621517, PMID:34332077, PMID:2185245, PMID:7492608, PMID:38388831, PMID:37715942, PMID:1327780, PMID:40998032, PMID:2507337, PMID:8331063

Enzyme classification: EC 3.1.4.62, phosphatidylethanolamine phospholipase C
Cross-references: MetaCyc RXN-24532; KEGG R02052
Rhea entry RHEA:78951.
